CTP1 (SGD:S000000495)
Organism: Saccharomyces cerevisiae S288C
Type: Gene Ontology causal activity model

Annotated activities:
- CTP1 acts in transmembrane transport [PMID 7876161]
- CTP1 acts in mitochondrial citrate transmembrane transport [PMID 7876161]
- CTP1 has tricarboxylate secondary active transmembrane transporter activity [PMID 7876161]
Other statements:
- CTP1 (located in mitochondrion) [PMID 16823961]